Relations of Homo sapiens GSTA1 in Comparative Toxicogenomics Database, through Pathway Commons
Gene-to-gene relations here were derived automatically, often by joining two papers through a shared chemical. They need not mean that one gene acts on the other.

GSTA1 catalyses a step that follows the step catalysed by ABCC1 [PMID 8886613, 9084911, 12485947, 12504668, 15498506, 15561710 and 3 more]; ABCC2 [PMID 21504230, 31348918]; ABCG2 [PMID 8886613, 9084911, 15946636, 20332504]; AKR1C3 [PMID 9084911, 20036328]; AKR7A2 [PMID 8886613, 9084911, 15946636, 22001351]; ATP7B [PMID 8886613, 9084911, 15946636, 24368744]; BMI1 [PMID 8886613, 9084911, 15946636, 21445297]; CXCL8 [PMID 8886613, 9084911, 15946636, 28238931]; CYP17A1 [PMID 16030167, 17194026, 21427057, 23650189, 29100959]; CYP1A1 [PMID 8886613, 9084911, 15946636, 35395335]; CYP1A2 [PMID 8886613, 9084911, 15946636, 31102647]; CYP2C19 [PMID 8886613, 9084911, 15946636, 31102647]; CYP2D6 [PMID 8886613, 9084911, 15946636, 31102647]; CYP2E1 [PMID 8886613, 9084911, 10573527, 15946636]; CYP3A4 [PMID 8886613, 9084911, 15946636, 25451576, 27485346, 31102647]; CYP3A5 [PMID 8886613, 9084911, 15946636, 26302866]; EPO [PMID 8886613, 9084911, 15946636, 22013135]; GCLC [PMID 8886613, 9084911, 12504668, 15946636, 17724089, 18556457 and 2 more]; GCLM [PMID 8886613, 9084911, 15946636, 17724089, 32715377]; GSK3B [PMID 8886613, 9084911, 15946636, 25246272]; GSTM1 [PMID 8886613, 9084911, 15946636, 21925487, 25420021]; GSTT1 [PMID 15935803, 20100551]; HMOX1 [PMID 8886613, 9084911, 15602829, 15946636]; IL1B [PMID 8886613, 9084911, 10802230, 15946636]; INS [PMID 8886613, 9084911, 15946636, 26739624].
GSTA1 catalyses a step that follows the step catalysed by KLF4 [PMID 8886613, 9084911, 15946636, 21833590]; MPO [PMID 8886613, 9084911, 15946636, 31288001]; MYC [PMID 8886613, 9084911, 12226097, 15946636]; NFE2L2 [PMID 8886613, 9084911, 11287661, 15946636, 19608619, 20124447 and 5 more]; NNMT [PMID 8886613, 9084911, 15946636, 31909875]; NQO1 [PMID 8886613, 9084911, 15946636, 19608619, 21034357]; PARK7 [PMID 8886613, 9084911, 15946636, 18331584]; PDGFRB [PMID 8886613, 9084911, 15946636, 29857117]; PON1 [PMID 8886613, 9084911, 15946636, 20079818]; PON3 [PMID 8886613, 9084911, 15946636, 20079818]; PTMA [PMID 8886613, 9084911, 15946636, 19442654]; RFK [PMID 8886613, 9084911, 15946636, 21308351]; SLC39A2 [PMID 8886613, 9084911, 15946636, 18385089]; SLCO1B1 [PMID 8886613, 9084911, 15946636, 16479312, 21504230, 23564645]; SLCO1B3 [PMID 17369605, 21504230, 25456266, 26134461]; SNCA [PMID 8886613, 9084911, 15946636, 27026137, 27424009]; SOD2 [PMID 8886613, 9084911, 15130278, 15946636]; TGFB1 [PMID 8886613, 9084911, 11260395, 14732287, 15946636, 34769192]; TNF [PMID 8886613, 9084911, 9535218, 10802230, 15946636, 20626112 and 1 more]; TP53 [PMID 8886613, 9084911, 12967322, 15946636]; TYR [PMID 8886613, 9084911, 15946636, 20685355].
GSTA1 catalyses a step that precedes the step catalysed by AGT [PMID 23650189, 28235592]; AKR1C2 [PMID 11158055, 23650189]; AKR1C3 [PMID 17950253, 19010312, 20036328, 23650189, 25463305]; AKR1C4 [PMID 11158055, 23650189]; AKR1D1 [PMID 18624455, 23650189, 30928400]; ALPP [PMID 1495895, 23650189]; CGA [PMID 18401014, 19228890, 19603415, 20610540, 23650189, 25016925 and 3 more]; CXCL8 [PMID 15780010, 23650189]; CYP11B2 [PMID 12783697, 23650189]; CYP19A1 [PMID 12568797, 12628686, 16030167, 16033851, 16039845, 16054388 and 4 more]; DHRS11 [PMID 23650189, 30926317]; DHRS3 [PMID 23650189, 25451588]; DHRS7 [PMID 23650189, 24246760]; FSHB [PMID 15967414, 16837613, 17954979, 19228890, 20660033, 23254195 and 2 more]; GSTA2 [PMID 9084911, 9877184, 15077012, 15946636, 16890185, 23650189]; GSTA4 [PMID 14727915, 16890185]; GSTM1 [PMID 6095330, 7826396, 8886613, 9084911, 9545290, 10973735 and 1 more]; GSTM2 [PMID 8924604, 10858281, 16890185]; GSTM3 [PMID 9545290, 16890185]; GSTP1 [PMID 7826396, 8886613, 9877184, 16890185]; GSTT1 [PMID 14727918, 16890185]; GSTZ1 [PMID 1846734, 16890185]; HSD17B3 [PMID 17071532, 17158782, 23650189]; HSD3B1 [PMID 16054388, 23650189]; INHBA [PMID 20660033, 23650189].
GSTA1 catalyses a step that precedes the step catalysed by LHB [PMID 15525572, 15967414, 16303614, 16522735, 17379658, 17760987 and 8 more]; MPO [PMID 16890185]; SRD5A1 [PMID 23183084, 23650189, 25463305]; TGFB1 [PMID 18635743, 23650189].
GSTA1 changes the state of ABCC1 [PMID 15579473, 16890185]; ABCG5 [PMID 17055487, 23650189]; ABCG8 [PMID 17055487, 23650189]; AHR [PMID 10478797, 23650189]; AKR1B1 [PMID 11306073, 16890185]; ALB [PMID 16890185, 23791970]; ANP32B [PMID 20672371, 20933509]; APP [PMID 12182891, 19515364, 25673500]; AR [PMID 12676605, 12730620, 15336702, 17021048, 17804755, 20438827 and 4 more]; AS3MT [PMID 16890185, 22955273, 25349987]; ATF4 [PMID 16890185, 24515801]; BID [PMID 16219905, 16890185, 18339423, 19732952, 20672371, 22615136 and 2 more]; CASP3 [PMID 12140745, 16890185, 18594523, 19515364, 20672371, 20933509 and 4 more]; CASP7 [PMID 16890185, 24515801]; CASP8 [PMID 16890185, 24515801]; CASP9 [PMID 19515364, 20672371, 20933509, 29115570]; CCL2 [PMID 10919993, 16890185]; CCL5 [PMID 10919993, 16890185]; CDK2 [PMID 18850315, 23650189]; CDKN1A [PMID 18850315, 23650189]; CDKN1B [PMID 18850315, 23650189]; CHRNA4 [PMID 11517245, 23650189]; CHRNB2 [PMID 11517245, 23650189]; CRH [PMID 20702571, 23650189]; CRHR1 [PMID 20702571, 23650189].
GSTA1 changes the state of CXCL8 [PMID 10919993, 16890185, 20457211]; CYP17A1 [PMID 14522586, 23650189]; CYP19A1 [PMID 11522339, 23650189]; CYP2C9 [PMID 21768169, 23650189]; CYP3A4 [PMID 16890185, 18206979]; EDN1 [PMID 21795739, 23650189]; ESR1 [PMID 23650189, 33049310]; ESR2 [PMID 19913605, 23650189, 33049310]; FAS [PMID 16039944, 19515364]; FOXO1 [PMID 21768169, 23650189]; G6PC1 [PMID 21768169, 23650189]; GAPDH [PMID 16890185, 21827172]; GH1 [PMID 15772906, 23650189]; GNRH1 [PMID 10566683, 23650189]; GSTA3 [PMID 15454730, 15595823, 16890185]; GSTM1 [PMID 16890185, 22085405]; GSTZ1 [PMID 9396740, 11327815, 12852784, 15173170, 16890185]; HMOX1 [PMID 17244614, 19515364]; HNF4A [PMID 21768169, 23650189]; HRAS [PMID 9345283, 16890185]; HSD17B10 [PMID 23650189, 25526675]; HSF1 [PMID 17244614, 19515364]; HSPA1A [PMID 17244614, 19515364]; IFNG [PMID 16890185, 17079650, 18214930]; IGF1 [PMID 15809018, 23650189].
GSTA1 changes the state of IGFBP1 [PMID 20085912, 23650189, 26604029]; IGFBP2 [PMID 15809018, 23650189]; IGFBP3 [PMID 15809018, 23650189]; IL10 [PMID 16890185, 18214930]; IL11 [PMID 20074812, 23650189]; IL12A [PMID 20130130, 23650189]; IL12B [PMID 20130130, 23650189]; IL13 [PMID 16890185, 17079650, 18214930]; IL1B [PMID 19515364, 20600710]; IL4 [PMID 16890185, 18214930]; IL6 [PMID 16134523, 16890185, 17000234, 17079650, 22546503, 23650189]; INHBA [PMID 17636213, 23650189]; LEP [PMID 16048798, 23650189]; MAPK8 [PMID 16890185]; MME [PMID 19515364, 25673500]; MMP2 [PMID 15147517, 16890185]; MMP3 [PMID 16009159, 23650189]; MMP7 [PMID 16009159, 23650189]; MMP9 [PMID 15147517, 16890185, 17015178]; NAT1 [PMID 19515364, 20591428]; NCOA1 [PMID 21768169, 23650189]; NFKB1 [PMID 16890185, 17640567]; NR1I2 [PMID 14613717, 16054614, 21291553, 23650189, 33049310]; NR1I3 [PMID 21768169, 23650189]; NR3C1 [PMID 16507850, 17509631, 18060946, 23650189].
GSTA1 changes the state of ORM1 [PMID 8946472, 16901474, 23650189]; ORM2 [PMID 8946472, 23650189]; PARK7 [PMID 19515364, 23792957]; PARP1 [PMID 14660655, 16112521, 16890185, 18339423, 19515364, 19732952 and 6 more]; PCK1 [PMID 21768169, 23650189]; PGR [PMID 1544902, 4375319, 7414049, 14579009, 14667981, 15189034 and 9 more]; PPARG [PMID 23650189, 33049310]; PRL [PMID 20074812, 23650189, 26604029, 32004626]; PTK2 [PMID 12140745, 14660655, 16823075, 16890185, 17264767, 17640567 and 9 more]; RELA [PMID 16890185, 17640567]; S100B [PMID 19515364, 30076900]; SELENOP [PMID 16451871, 19515364]; SHBG [PMID 23650189, 25349334]; SIRT1 [PMID 16890185]; SLC22A4 [PMID 19515364, 25490951]; SOD1 [PMID 16890185, 31162603]; TF [PMID 10798623, 19515364]; TGFB1 [PMID 16403803, 23650189]; THRB [PMID 23650189, 33049310]; TNF [PMID 16890185, 17079650, 19515364, 20600710]; TP53 [PMID 12807757, 16890185]; TXN [PMID 18321861, 19515364]; VEGFA [PMID 16888808, 23650189].
GSTA1 controls consumption of 1,2-Dibromo-3-chloropropane [PMID 8242859]; 1,2-dichloroethane [PMID 11673082]; 1-chloro-2,4-dinitrobenzene [PMID 3138230, 8182750, 8203914, 8331657, 8431482, 9551553 and 17 more]; 13-oxo-9,11-octadecadienoic acid [PMID 12031293]; 17alpha-hydroxyprogesterone [PMID 23650189]; Tris(2,3-dibromopropyl) phosphate [PMID 8242859]; amine [PMID 12505289]; androst-5-ene-3,17-dione [PMID 11152686, 16280386, 23650189]; azathioprine [PMID 6989049, 16717136, 18155239, 22444596, 24974183, 30987408]; benzene [PMID 20100551]; busulfan [PMID 8886613, 10570028, 21135089, 21215809]; chelidonine [PMID 16890185]; clozapine [PMID 20849150]; cumene hydroperoxide [PMID 1985777]; dibenz[a,h]anthracene [PMID 11673082]; etacrynic acid [PMID 12781783]; ethanol [PMID 16890185]; glutathione [PMID 8886613, 9084911, 15946636]; heterocyclic compound [PMID 12505289]; insecticide [PMID 15103050]; mefenamic acid [PMID 25372302]; microcystin RR [PMID 23538035]; microcystin-LR [PMID 21504230]; nevirapine [PMID 27989146]; parathion-methyl [PMID 15103050].
GSTA1 controls consumption of prostaglandin A2 [PMID 9084911]; prostaglandin J2 [PMID 9084911].
GSTA1 controls expression of BCL2 [PMID 16890185].
GSTA1 controls production of Mercury [PMID 19515364]; N-acetyl-S-phenyl-L-cysteine [PMID 20100551]; androst-4-ene-3,17-dione [PMID 23650189]; busulfan [PMID 20672371]; glutathione [PMID 16890185]; progesterone [PMID 23650189]; tetrahydrothiophene [PMID 12429583].
GSTA1 has its expression controlled by AHR [PMID 31682781]; BMP4 [PMID 34480604]; CFTR [PMID 33206642]; EGF [PMID 34480604]; FGF1 [PMID 34480604]; FGF2 [PMID 34480604]; FGF9 [PMID 34480604]; HGF [PMID 34480604]; IL1B [PMID 15382119]; INHBA [PMID 34480604]; NFE2L2 [PMID 25606436, 26498409, 28555106]; NR1I2 [PMID 29425287]; RELA [PMID 31682781]; WNT3A [PMID 34480604].
GSTA1 has its state changed by ABCC1 [PMID 4980931, 7372607, 10644574, 11023036, 11134001, 11159893 and 11 more]; ABCC2 [PMID 9826190, 15147239, 16046661]; ABCG2 [PMID 12147362, 20332504]; AKR7A2 [PMID 12147362, 22001351]; ATP7B [PMID 12147362, 24368744]; BGN [PMID 12147362, 35234341]; BMI1 [PMID 12147362, 21445297]; CXCL8 [PMID 12147362, 28238931]; CYP1A1 [PMID 12147362, 35395335]; CYP1A2 [PMID 12147362, 31102647]; CYP2C19 [PMID 12147362, 20443640, 24350712, 27464947, 31102647]; CYP2D6 [PMID 12147362, 31102647]; CYP2E1 [PMID 10573527, 12147362]; CYP3A4 [PMID 12147362, 20443640, 25451576, 27464947, 27485346, 31102647]; CYP3A5 [PMID 12147362, 20443640, 26302866, 27464947]; CYP3A7 [PMID 20443640, 27464947]; DEK [PMID 12147362, 28558019]; EPO [PMID 12147362, 22013135]; GCLC [PMID 11673643, 12147362, 12504668, 16599007, 17724089, 18556457 and 2 more]; GCLM [PMID 12147362, 12975258, 17724089, 32715377]; GSK3B [PMID 12147362, 25246272]; GSS [PMID 12147362, 18487201]; GSTM1 [PMID 12147362, 21925487, 25420021]; HMOX1 [PMID 12147362, 15602829]; IL1B [PMID 10802230, 12147362].
GSTA1 has its state changed by INS [PMID 12147362, 26739624]; KEAP1 [PMID 12147362, 21972102]; KLF4 [PMID 12147362, 21833590]; MPO [PMID 12147362, 31288001]; MYC [PMID 12147362, 12226097]; NFE2L2 [PMID 11287661, 12147362, 19608619, 20124447, 22546375, 24211276 and 3 more]; NNMT [PMID 12147362, 31909875]; NQO1 [PMID 12147362, 19608619, 21034357]; OTUB1 [PMID 12147362, 35234341]; PARK7 [PMID 12147362, 18331584]; PDGFRB [PMID 12147362, 29857117]; PON1 [PMID 12147362, 20079818]; PON3 [PMID 12147362, 20079818]; PTMA [PMID 12147362, 19442654]; RFK [PMID 12147362, 21308351]; SLC39A2 [PMID 12147362, 18385089]; SLC7A11 [PMID 12147362, 35234341]; SLCO1B1 [PMID 4980931, 7372607, 9826190, 10644574, 11023036, 11134001 and 16 more]; SLCO1B3 [PMID 4980931, 7372607, 9826190, 10644574, 11023036, 11134001 and 12 more]; SLCO2B1 [PMID 4980931, 7372607, 9826190, 10644574, 11023036, 11134001 and 9 more]; SNCA [PMID 12147362, 27026137, 27424009]; SOD2 [PMID 12147362, 15130278]; SULT2A1 [PMID 12206662]; TGFB1 [PMID 11260395, 12147362, 14732287, 34769192]; TNF [PMID 9535218, 10802230, 12147362, 20626112, 27793764].
GSTA1 has its state changed by TP53 [PMID 12147362, 12967322]; TYR [PMID 12147362, 20685355].
GSTA1 is affected by (+)-artemisinin [PMID 11807801]; 1-chloro-2,4-dinitrobenzene; 1-naphthyl isothiocyanate [PMID 27344345]; 17-beta-Estradiol-3,17-beta-sulfate; 17beta-estradiol [PMID 19484750, 23019147]; 2,3,7,8-tetrachlorodibenzodioxine [PMID 20106945, 21632981, 23669205, 26238291, 29162470, 34747641]; 2-allylphenol [PMID 8620581]; 3,4,8-Trimethyl-1H,2H,3H-imidazo[4,5-F]quinoxalin-2-imine [PMID 23810796]; 3-methylpyridine [PMID 7986210]; 4-Propylphenol [PMID 8620581]; 5-Hydroxythalidomide; 8-anilinonaphthalene-1-sulfonic acid; Aroclor 1254 [PMID 17851650]; Arsenic Trioxide [PMID 11678611, 20458559]; Bardoxolone methyl [PMID 34480604]; CHIR 99021 [PMID 34480604]; Dioxins [PMID 18329192]; GW 7647 [PMID 31628012]; KT 5720 [PMID 26049102]; L-ascorbic acid [PMID 17639512, 34480604]; L-ascorbic acid 2-phosphate [PMID 34480604]; LY294002 [PMID 15090468]; MeIQx [PMID 22138251, 23810796]; N(alpha)-methyl-L-tryptophan [PMID 31054353]; N,N,N',N'-tetrakis(2-pyridylmethyl)ethylenediamine [PMID 17018880].
GSTA1 is affected by N-acetylsphingosine [PMID 31385618, 33959992]; N-methyl-4-phenylpyridinium; N-nitrosodiethylamine [PMID 21527772]; O-methyleugenol [PMID 8620581]; PhIP [PMID 22138251]; Resveratrol [PMID 31682781]; S-hexylglutathione; U0126 [PMID 12710931]; XAV939 [PMID 34480604]; actinomycin D [PMID 28483492]; aflatoxin B1 [PMID 20106945, 21632981, 21641981, 30849473]; alpha-linolenic acid [PMID 28555106]; alpha-methyl-L-dopa [PMID 8131222]; alternariol [PMID 23154127]; anthra[1,9-cd]pyrazol-6(2H)-one [PMID 33959992]; arotinoid acid [PMID 34480604]; atazanavir sulfate [PMID 32152650]; atrazine [PMID 11678611]; azaspiracid [PMID 28939011]; benzo[a]pyrene [PMID 11008122, 21569818, 22300585, 22316170, 22935520, 23735875 and 7 more]; benzoic acid [PMID 10329179]; beta-naphthoflavone [PMID 9020873, 25218365, 33035518]; bilirubin IXalpha [PMID 15382119]; birabresib [PMID 35486664]; bis(2-ethylhexyl) phthalate [PMID 28412506].
GSTA1 is affected by bisphenol A [PMID 30903817]; bromosulfophthalein; bucladesine [PMID 26049102]; butane-2,3-dione [PMID 31381966]; cadmium atom [PMID 35301059]; carbamazepine [PMID 17112801]; chenodeoxycholic acid [PMID 32152650, 33819548]; chlorambucil [PMID 11115505]; chlorpromazine [PMID 27344345]; chlorpyrifos [PMID 21907274]; cisplatin [PMID 21791302]; cobalt atom [PMID 14971665]; copper(II) sulfate [PMID 19549813]; cortisol [PMID 11297599, 34480604]; cyclosporin A [PMID 20106945, 21632981, 25562108, 27344345, 32152650]; deoxycholic acid [PMID 32152650, 33819548]; dexamethasone [PMID 28483492]; dibenzo[a,l]pyrene [PMID 31255691, 32890658]; diclofenac [PMID 27183920]; dicrotophos [PMID 28302478]; diethyl maleate [PMID 34480604]; dinophysistoxin 1 [PMID 28939011]; dioxygen [PMID 19695866]; djalonensone [PMID 23154127]; dopamine [PMID 8131222].
GSTA1 is affected by ethyl methanesulfonate [PMID 23649840]; eugenol [PMID 8620581]; glutathione; glycochenodeoxycholic acid [PMID 32152650, 33819548]; glycocholic acid [PMID 32152650, 33819548]; glycodeoxycholic acid [PMID 32152650, 33819548]; hexadecanoic acid [PMID 30547786]; hydrogen peroxide [PMID 20044591]; hypericin; isomethyleugenol [PMID 8620581]; kaempferol [PMID 21256954]; ketoconazole [PMID 16608920]; lauroyl-CoA; lead diacetate [PMID 26498409]; lead nitrate [PMID 31682781]; linoleic acid [PMID 28555106]; lithocholic acid; menadione [PMID 20044591]; methotrexate [PMID 24449571]; methyl methacrylate [PMID 16916219, 19029078]; methylarsonous acid [PMID 22108045]; mifepristone [PMID 17584828]; myristoyl-CoA; nefazodone [PMID 32152650]; nickel atom [PMID 14971665].
GSTA1 is affected by okadaic acid [PMID 28939011]; oleic acid [PMID 30547786]; oleoyl-CoA; oltipraz [PMID 31385618, 33959992]; palmitoyl-CoA; panobinostat [PMID 21791302]; paracetamol [PMID 16611625, 18544908, 25499718, 26690555, 29331651, 31385618 and 4 more]; parathion-methyl [PMID 21907274]; perfluorobutanesulfonic acid [PMID 35337807]; perfluorododecanoic acid [PMID 35337807]; perfluorononanoic acid [PMID 35337807]; perfluorooctanesulfonamide [PMID 35337807]; perfluoropentanoic acid [PMID 35337807]; perfluoroundecanoic acid [PMID 35337807]; phenanthrene [PMID 32890658]; phenobarbital [PMID 7986210, 10762607, 14965361, 16608920, 19084549, 19118567 and 3 more]; phenytoin [PMID 11134551]; pyrazines [PMID 7986210]; pyrene [PMID 32890658]; quercetin [PMID 12756216, 17639512, 21632981, 31201582]; reactive oxygen species [PMID 25800948]; rifampicin [PMID 16608920, 19118567, 22559005, 29162470]; rifamycins [PMID 7986210]; stearoyl-CoA; sulfluramid [PMID 35337807].
GSTA1 is affected by sulforaphane [PMID 7568053, 11264000, 12151360, 12756216, 12949046, 15090468 and 2 more]; tartrazine [PMID 33819548]; tetraphene [PMID 32890658]; triclosan [PMID 33819548]; tris(2-butoxyethyl) phosphate [PMID 29024780]; tungsten molecular entity [PMID 14971665]; urethane [PMID 28818685]; usnic acid [PMID 27369375]; valproic acid [PMID 23179753, 28001369]; xanthohumol [PMID 22138251].
GSTA1 is in a complex with AHR; GSTA4; NR3C1.